Enzyme: STK26 (serine/threonine kinase 26)
Organism: Homo sapiens
Source: iPTMnet

Substrates (phosphorylation sites) (4):
- ASAP3 (ArfGAP with SH3 domain, ankyrin repeat and PH domain 3): T545 (SIGNOR); PMID 28808054
- ATG4B (autophagy related 4B cysteine peptidase): S383 (UniProt); PMID 17081983
- EZR (ezrin): T567 (SIGNOR); PMID 19386264
- STK26 (serine/threonine kinase 26): T178 (UniProt); PMID 15037601
